hexose-palythine-serine, hexose-shinorine biosynthetic gene cluster from Heteroscytonema crispum UCFS10 (MIBiG BGC0001615)

Organism: Heteroscytonema crispum UCFS10 (NCBI taxon 1885250)
Biosynthetic class: NRPS, Type I
Locus: KX021865.1
Annotation: completeness unknown, quality questionable.

Compounds
- hexose-palythine-serine
- hexose-shinorine

Genes, in cluster order
- UCFS10_04335 (ANY58990.1; 151 aa, + strand): hypothetical protein
- mysA (ANY58986.1; 409 aa, + strand): 3-dehydroquinate synthase. predicted role: biosynthetic; domains DHQ_synthase
- mysB (ANY58987.1; 296 aa, + strand): O-methyltransferase. predicted role: biosynthetic; domains Methyltransf_3
- mysC (ANY58985.1; 463 aa, + strand): ATP-grasp domain-containing protein. predicted role: biosynthetic; domains ATP-grasp_3
- mysE (ANY58984.1; 1328 aa, + strand): non-ribosomal synthetase. predicted role: biosynthetic; domain order Condensation_LCL - AMP-binding - PCP - Thioesterase
- UCFS10_04340 (ANY58988.1; 293 aa, - strand): short-chain dehydrogenase. predicted role: biosynthetic, additional
- UCFS10_04341 (ANY58989.1; 163 aa, + strand): orange carotenoid protein

References: PMID 27474710